Relations of Homo sapiens SSX5 in Comparative Toxicogenomics Database, through Pathway Commons

SSX5 is affected by 2,3,7,8-tetrachlorodibenzodioxine [PMID 21296121]; benzo[a]pyrene [PMID 27901495]; bis(2-ethylhexyl) phthalate [PMID 31163220]; cadmium atom [PMID 35301059]; temozolomide [PMID 31758290]; valproic acid [PMID 23527032].